Peptidoglycan recycling in Coxiella burnetii (strain RSA 331 / Henzerling II)

Class: Cell wall biogenesis

Member: Anhydro-N-acetylmuramic acid kinase, gene anmK (COXBURSA331_A0269), UniProt A9NAH7, EC 2.7.1.170
  1,6-anhydro-N-acetyl-beta-muramate + ATP + H2O = N-acetyl-D-muramate 6-phosphate + ADP + H(+) [RHEA:24952]
  Evidence for the pathway: by sequence model
